Oxidation by cytochrome P450
Danio rerio pathway, WikiPathways WP1390
This pathway was inferred from Homo sapiens pathway WP43(r29608)] with a 56% conversion rate.
Classified as: hepatocyte; xenobiotics biodegradation pathway; phase I biotransformation pathway via cytochrome P450

Oxidation of a substrate by Cytochrome P450. Adapted from Niesink et al., Chapter 3, p. 47-48.

Steps of the pathway (the order is not curated; it follows the arrows of the diagram):
1. (cyb5b, Fe³⁺, cyb5a) + NADH -> (cyb5b, Fe²⁺, cyb5a) + NAD+ (with (dia1 (cyb5r1), zgc:112177 (cyb5r4), zgc:153291 (cyb5r2), cyb5r3))
2. (CYP, Fe³⁺, Substrate) + NADPH -> (CYP, Fe²⁺, Substrate) + NADP+ (with POR (pora))
3. (CYP, Fe²⁺, Substrate) -> (CYP, O₂, Substrate, Fe²⁺) (also taking part, side not shown in the drawing: O₂)
4. (CYP, O₂, Substrate, Fe²⁺) -> (activated O₂, CYP, Substrate, Fe²⁺) + cyb5a (with (cyb5b, Fe²⁺, cyb5a))
5. (activated O₂, CYP, Substrate, Fe²⁺) -> (Fe³⁺, CYP) + H₂O + Substrate-OH
6. (Fe³⁺, CYP) -> (CYP, Fe³⁺, Substrate) (with Substrate)

Also drawn, without a connecting line: Cytochrome P450 genes (cyp26a1, CYP4F2 (cyp4f3), CYP2C8, CYP2B6, cyp4 (cyp4t8), cyp1b1, CYP2C18, cyp11b2 (cyp11c1), CYP27B1, CYP2A6, cyp26c1, cyp51 (cyp51a1), CYP2A7, LOC570455 (cyp7b1), CYP19A1, LOC793249 (cyp21a2), CYP3A43, cyp26b1, zgc:63920 (cyp7a1), CYP3A4, CYP2W1, zgc:174342 (cyp8b1.1), CYP2S1, si:dkey-69h9.1 (cyp39a1), A9JRH5_DANRE (cyp2r1), CYP46A1 (cyp46a1.1), cyp1a, cyp4v2 (cyp4v2a), cyp2u1, CYP2J2, CYP2G1P, CYP2E1, cyp11a1 (cyp11a1.1), zgc:63986 (cyp20a1), cyp17a1, CYP3A5, CYP27A1, CYP2A13, CYP2F1, CYP2C19, cyp27c1, cyp24a1l, CYP2C9, CYP2D6, CYP3A7)

Gene products (31): cyp26a1, cyp4f3, cyb5b, cyb5r1, cyb5a, cyp4t8, cyp1b1, cyb5r4, cyb5r2, cyp11c1, cyp27b1, cyp26c1, cyp51a1, cyp7b1, cyp21a2, cyp26b1, cyp7a1, cyp8b1.1, cyp39a1, cyp2r1, cyp46a1.1, cyp1a, cyp4v2a, cyp2u1, cyp11a1.1, cyp20a1, pora, cyp17a1, cyp27c1, cyb5r3, cyp24a1l

Small molecules: NADPH, O₂, Fe³⁺, H₂O, activated O₂, NADP+, Fe²⁺, NADH, NAD+

References:
- Saad M et al. (2016) Xenobiotic metabolism in the zebrafish: a review of the spatiotemporal distribution, modulation and activity of Cytochrome P450 families 1to 3. J Toxicol Sci. PMID 26763387
- Niesink, R.J.M et al. (1996) Toxicology; Principles and Applications . ISBN 9780849392320
- Goldstone JV et al. (2010) Identification and developmental expression of the full complement of Cytochrome P450 genes in Zebrafish. BMC Genomics. PMID 21087487